LRRIQ3 (Homo sapiens): relations recorded in Comparative Toxicogenomics Database

LRRIQ3 is affected by 2,3,7,8-tetrachlorodibenzodioxine [PMID 21632981, 33387578]; Licochalcone B [PMID 33647349]; PhIP [PMID 20816883]; S-(1,2-dichlorovinyl)-L-cysteine [PMID 35811015]; aflatoxin B1 [PMID 27153756]; benzo[a]pyrene [PMID 20106945, 21632981, 27901495]; bisphenol A [PMID 29275510]; cyclosporin A [PMID 25562108]; hydroquinone [PMID 31256213]; methyl methanesulfonate [PMID 23649840]; methylmercury chloride [PMID 28001369]; quercetin [PMID 21632981].